Reaction: Phosphatidylethanolamine(16:0/18:3(6Z,9Z,12Z)) (MNXM1093851) + 1,2-dihexadecanoyl-sn-glycerol (MNXM3132) = Triacylglycerol (16:0/16:0/18:3(6Z,9Z,12Z)) (MNXM1094175) + 1-hexadecanoyl-sn-glycero-3-phosphoethanolamine (MNXM32511)
Not balanced or not checked.

The same reaction in each source database:
- BiGG: 1-Acyl-sn-glycero-3-phosphoethanolamine (n-C16:0) + Triacylglycerol (16:0/16:0/18:3(6Z,9Z,12Z)) = 1,2-Diacyl-sn-glycerol (dihexadecanoyl, n-C16:0) + Phosphatidylethanolamine(16:0/18:3(6Z,9Z,12Z))

Names: Phospholipid: diacylglycerol acyltransferase (16:0/16:0/18:3(6Z,9Z,12Z))

Source identifiers: BiGG PLDAGAT_PALM_PALM_GLNA_PE_10_c
MetaNetX MNXR162052
